Working hypothesis for hUC-MSC-mediated therapeutic effect on PND in aged mice
Human umbilical cord-derived mesenchymal stem cells ameliorate perioperative neurocognitive disorder by inhibiting inflammatory responses and activating BDNF/TrkB/CREB signaling pathway in aged mice. Penghui Wei, et al. Stem Cell Res Ther. 2023;14(Suppl 1):263. PMC10512658, F10

Working hypothesis for hUC-MSC-mediated therapeutic effect on PND in aged mice. Anesthesia and surgery initiate peripheral inflammatory responses and promote release of systemic pro-inflammatory cytokines; these cytokines can infiltrate the blood–brain barrier (BBB) and activate the microglia and astrocytes to produce a wide range of inflammatory cytokines and negatively affect the BDNF/TrkB/CREB signaling pathway, leading to the impairment of the endogenous neurogenesis and neuroplasticity. hUC-MSC treatment inhibits early systemic inflammatory responses to anesthesia and surgery and further down-regulates neuroinflammatory responses and restores neurogenesis and neuroplasticity dysfunction by activating the BDNF/TrkB/CREB signaling pathway and modulation of its potential downstream effect on lipid metabolism. The combined mechanisms contribute to cognitive improvement in aged mice with PND. hUC-MSCs, human umbilical cord-derived mesenchymal stem cells; BDNF, brain-derived neurotrophic factor; TrkB, Tropomyosin receptor kinase B; CREB, cAMP response element-binding protein. BBB, blood–brain barrier

Text mining of the figure suggests these Homo sapiens genes: IL6, IL1A, IL1B, BDNF, BDNF-AS, NTRK2, CREB1, CREB3, CREB5, CREB3L1, CREB3L2, CREB3L3, CREB3L4, CREM, ATF1, ATF2
